Regulated operon: mhqED
Species: Bacillus subtilis 168
Database: DBTBS 4.1

Genes
Genes Synonyms Direction Genome position Function COG ID
yodE mhqE - 2129082..2129993 COG0346E
yodD mhqD - 2128464..2129066 COG0400R

Operon evidence: Northern blotting (1.6 kb transcript)
Reference: Towe S, et al. (2007), Nguyen VD, et al. (2007)

Promoters

Binding factor Regulation Location Absolute position Binding seq.(cis-element) Experimental evidence
SigA Promoter -50:+10 2130016..2130075 TCAAAACACATGGTTTGCATCCTTTTCAATAAAGGTTTAAAATAATAAATATCTTGAAAT Towe S, et al. (2007): PE
YkvE Negative -10:+30 2129996..2130035 AATAATAAATATCTTGAAATCGAGATAAATAGGAGTGAGA Towe S, et al. (2007): AR 2D-gel GS FT

Terminator

Terminator sequence Absolute position Position from stop codon Free energy [kcal/mol] Downstream of
TGTATAAAAAAACCTTAGTCCGGATTTCGGACTAAGGTTTTTCATATCCTTA
            >>>>>>>>>>>   <<<<<<<<<<<
2128434..2128458
6..30
-18.4
yodD
